Equation: acetamide + H2O = acetate + NH4(+)
Left side:
- acetamide: CHEBI:27856; formula C2H5NO, charge 0; SMILES CC(N)=O
- H2O [water]: CHEBI:15377; formula H2O, charge 0; SMILES O
Right side:
- acetate: CHEBI:30089; formula C2H3O2, charge -1; SMILES CC(=O)[O-]
- NH4(+) [ammonium]: CHEBI:28938; formula H4N, charge 1; SMILES [NH4+]
Reaction SMILES (left to right): CC(N)=O.[H]O[H]>>CC(=O)[O-].[H][N+]([H])([H])[H]
Status: approved, chemically balanced.
Specific form of: a monocarboxylic acid amide + H2O = a monocarboxylate + NH4(+) (RHEA:12020)

Enzymes curated in Swiss-Prot (5 proteins, 5 organisms):
- Geobacillus stearothermophilus (Bacillus stearothermophilus): (Q9RQ17; physiological direction left-to-right; experimental; PMID:10689071)
- Rhodococcus sp: ami (Q7DKE4; physiological direction left-to-right; experimental; PMID:19819352)
- Aspergillus nidulans (strain FGSC A4 / ATCC 38163 / CBS 112.46 / NRRL 194 / M139) (Emericella nidulans): amdS (P08158)
- Aspergillus oryzae (strain ATCC 42149 / RIB 40) (Yellow koji mold): amdS (Q12559)
- Mycolicibacterium smegmatis (Mycobacterium smegmatis): amdA (Q07838)

Literature: PMID:8473863, PMID:11359566

Enzyme classification: EC 3.5.1.4, amidase
Gene Ontology function: GO:0004040 amidase activity
Cross-references: KEGG R00321; MetaCyc RXN-14728
Rhea entry RHEA:45048.
